Where Hematopoietic Stem Cells Live: The Bone Marrow Niche
Where Hematopoietic Stem Cells Live: The Bone Marrow Niche. Krzysztof Szade, et al. Antioxid Redox Signal. 2018 Jul 10;29(2):191-204. PMC6016729, F6

Proposed model of leukemic transformation in bone marrow niche. HSCs are predisposed to accumulate mutations. The first mutations occur often in epigenetic regulating genes. Preleukemic HSCs acquire more mutations and expand. The final transforming mutation occurs in progenitor cells derived from preleukemic HSCs and governs the self-renewal. The Notch pathway and b-catenin signaling alterations, RARγ-, Dicer-1-, and Sbds deficiency among the osteoblast lineage contribute to the leukemic transformation. RARγ, retinoic acid receptor gamma. To see this illustration in color, the reader is referred to the web version of this article at www.liebertpub.com/ars

Text mining of the figure suggests these Mus musculus genes: Ctnnb1, Dicer1, Sbds
